# Dld, dihydrolipoamide dehydrogenase (Mus musculus)

Lipid-related gene in the LIPID MAPS Proteome Database (LMP001503). Gene ID 13382. UniProt O08749.

Synonyms: -
Alternate names: dihydrolipoyl dehydrogenase, mitochondrial; branched chain alpha-keto acid dehydrogenase complex subunit E3
Map Location: 12 A3 12 13.43 cM
EC Number: 1.8.1.4
Summary: This gene encodes a member of the class-I pyridine nucleotide-disulfide oxidoreductase family. The encoded protein has been identified as a moonlighting protein based on its ability to perform mechanistically distinct functions. In homodimeric form, the encoded protein functions as a dehydrogenase and is found in several multi-enzyme complexes that regulate energy metabolism. However, as a monomer, this protein can function as a protease. [provided by RefSeq, Jan 2014]
Catalytic Activity: Protein N(6)-(dihydrolipoyl)lysine + NAD(+) = protein N(6)-(lipoyl)lysine + NADH.
Cofactor: Name=FAD; Xref=ChEBI:CHEBI:57692; Evidence={ECO:0000250}; Note=Binds 1 FAD per subunit. {ECO:0000250};
Function: Lipoamide dehydrogenase is a component of the glycine cleavage system as well as of the alpha-ketoacid dehydrogenase complexes. Involved in the hyperactivation of spermatazoa during capacitation and in the spermatazoal acrosome reaction.
Ptm: Acetylation of Lys-127 is observed in liver mitochondria from fasted mice but not from fed mice. {ECO:0000269 PubMed:23576753, ECO:0000269 PubMed:23806337}.
Ptm: Tyrosine phosphorylated. {ECO:0000250}.
Similarity: Belongs to the class-I pyridine nucleotide-disulfide oxidoreductase family. {ECO:0000305}.
Subcellular Location: Mitochondrion matrix.
Subunit: Homodimer. Eukaryotic pyruvate dehydrogenase complexes are organized about a core consisting of the oligomeric dihydrolipoamide acetyl-transferase, around which are arranged multiple copies of pyruvate dehydrogenase, dihydrolipoamide dehydrogenase and protein X bound by non-covalent bonds (By similarity). {ECO:0000250}.
KEGG pathways: Citrate cycle (TCA cycle); Glycine, serine and threonine metabolism; Glycolysis / Gluconeogenesis
GO function: dihydrolipoyl dehydrogenase activity (IMP); flavin adenine dinucleotide binding (IEA)
GO process: cell redox homeostasis (IEA); gastrulation (IMP); mitochondrial electron transport, NADH to ubiquinone (IMP); proteolysis (IDA); regulation of membrane potential (IMP); sperm capacitation (IDA)
GO component: acrosomal matrix (IDA); cilium (IDA); mitochondrion (IDA); nucleus (IEA)
Domains: Dihydrolipoamide dehydrogenase; FAD-dependent pyridine nucleotide-disulphide oxidoreductase; FAD/NAD-linked reductase, dimerisation domain; Pyridine nucleotide-disulphide oxidoreductase, FAD/NAD(P)-binding domain; Pyridine nucleotide-disulphide oxidoreductase, NAD-binding domain; Pyridine nucleotide-disulphide oxidoreductase, class I, active site; Pyridine nucleotide-disulphide oxidoreductase, dimerisation domain